Left side:
- a 5'-end ribonucleotide-tRNA(His): GENERIC:14193; reactive part 5'-end ribonucleotide residue (CHEBI:138282)
- ATP [ATP(4−)]: CHEBI:30616; formula C10H12N5O13P3, charge -4; SMILES Nc1ncnc2c1ncn2[C@@H]1O[C@H](COP(=O)([O-])OP(=O)([O-])OP(=O)([O-])[O-])[C@@H](O)[C@H]1O
- H(+) [hydron]: CHEBI:15378; formula H, charge 1; SMILES [H+]
Right side:
- a 5'-end adenosine-5'-diphospho-5'-ribonucleotide-tRNA(His): GENERIC:13932; reactive part adenosine-5'-diphospho-5'-(ribonucleotide) residue (CHEBI:138280)
- diphosphate [diphosphate(3−)]: CHEBI:33019; formula HO7P2, charge -3; SMILES O=P([O-])([O-])OP(=O)([O-])O
Reaction SMILES (left to right): *O[C@H]1[C@@H](O)[C@H](*)O[C@@H]1COP(=O)([O-])[O-].NC1=NC=NC2=C1N=CN2[C@@H]1O[C@H](COP(=O)([O-])OP(=O)([O-])OP(=O)([O-])[O-])[C@@H](O)[C@H]1O.[H+]>>*O[C@H]1[C@@H](O)[C@H](*)O[C@@H]1COP(=O)([O-])OP(=O)([O-])OC[C@H]1O[C@@H](N2/C=N\C3=C2N=CN=C3N)[C@H](O)[C@@H]1O.O=P([O-])([O-])OP(=O)([O-])O
Status: approved, chemically balanced.

Literature: PMID:21059936

These participants make up RHEA:54556: a 5'-end ribonucleotide-tRNA(His) + ATP + H(+) = a 5'-end adenosine-5'-diphospho-5'-ribonucleotide-tRNA(His) + diphosphate
Cross-references: MetaCyc RXN-12503
Comment: RHEA:54556 part of RHEA:54564
Specific form of: a 5'-end ribonucleotide-RNA + ATP + H(+) = a 5'-end adenosine-5'-diphospho-5'-ribonucleotide-RNA + diphosphate (RHEA:57532)
